# CASK
Organism: Homo sapiens
Identifier: O14936
Protein name: Peripheral plasma membrane protein CASK

Regulation collected from pathway and interaction resources:
- CASK (Peripheral plasma membrane protein CASK) acts on CASK [HINT, HPRD, dbPTM, iPTMnet; PMID 18423203, 33318489, 34543009, 9546224, 12040031, 12093160, 12641734, 15024025, 9660869, 9822620, 9952408]
- APBA1 (Amyloid-beta A4 precursor protein-binding family A member 1) activates CASK [BioGRID, ELM, HINT, HPRD, LMPID, SIGNOR; PMID 9952408, 21763699, 33961781, 9822620, 9753324, 11036064]
- CDK5 (Cyclin-dependent kinase 5) acts on CASK [Kinexus, REACH, Sparser; PMID 18054859, 18606847, 33318489]
- KIRREL3 (Kin of IRRE-like protein 3) activates CASK [SIGNOR; PMID 33853164]
- Signalling regulators without a cited paper, each acts on CASK: PRKACA [iPTMnet]
- AR (Androgen receptor) regulates transcription of CASK [HTRIdb; PMID 20610535]
- FOXP3 (Forkhead box protein P3) regulates transcription of CASK [HTRIdb; PMID 20554955]
- hsa-miR-203a-3p targets the mRNA of CASK [miRTarBase; PMID 25373785]
- hsa-miR-451b targets the mRNA of CASK [miRTarBase; PMID 33725258]
- Phosphorylation at Ser51 by CDK5 [KEA, REACH, Sparser; PMID 18054859, 18606847, 33318489]
- Phosphorylation at Ser151 by CASK [PhosphoSite]
- Phosphorylation at Ser155 by CASK [PhosphoSite]
- Phosphorylation at Ser395 by CDK5 [KEA, REACH, Sparser; PMID 18054859, 18606847, 33318489]
- Binding partners, no direction known: EPS8 [HPRD, SPIKE; PMID 16688213]; PPFIA2 [ELM, HINT; PMID 21855798]; SH2D4A [HuRI, IntAct; PMID 25416956, 29892012]; SNTB2 [HINT, IntAct; PMID 25852190, 32707033, 33961781]; TIAM1 [ELM, HINT, IntAct, LMPID; PMID 21763699, 32707033, 35914814]

Intercellular roles and location: extracellular, intracellular, ion channel, plasma membrane, receptor, transmembrane, transmembrane predicted, transporter